# DR2501 regulon

Organism: Deinococcus geothermalis DSM 11300
Source: RegPrecise 3
Regulator type: Transcription factor
Regulation mode: repressor
Size: 4 genes in 3 operons
Method: comparative genomics reconstruction; positions are relative to the first gene's start codon

Regulated operons:
- DR2501-galE. Site: AGGCTAAATCGATTTAGATC at -46 (score 5.9). Genes: DR2501 (Dgeo_2243): Predicted sugar utilization transcriptional regulator, LacI family; galE (Dgeo_2242): UDP-glucose 4-epimerase (EC 5.1.3.2).
- DR2502. Site: GATCTAAATCGATTTAGCCT at -55 (score 5.9). Genes: DR2502 (Dgeo_2244): Predicted sugar permease, MFS family.
- aglA. Site: GAACTGAATCGATTCAGTCG at -47 (score 6). Genes: aglA (Dgeo_0672): putative alpha-glucosidase (EC 3.2.1.20).

Biological process: Sugar utilization
Regulator family: LacI
Regulator locus tag: Dgeo_2243
Regulog: DR2501 - Deinococcus-Thermus
